Pathway figure: Differences in OM physiology and permeation guidelines for Gram-negative bacteria E
Paper: Targeting of
the Gram-Negative Outer Membrane for
Antibiotic Discovery and Potentiation. Margot Draveny, et al. ACS Infect Dis. 2026 Feb 23;12(3). PMC12993857, F4

Caption: Differences in OM physiology and permeation guidelines for Gram-negative bacteria E. coli and P. aeruginosa. It has been demonstrated that compounds that comply with the eNTRY rule can enter E. coli through porins, while compounds following the PASsage rule can gain access via the self-promoted uptake pathway in P. aeruginosa. The figure was created with BioRender.com
